Compound: Protein N(omega)-methyl-L-arginine
KEGG compound C04143

[Properties]
- Formula: C8H15N5O2R2

[Reactions]
- S-Adenosyl-L-methionine + Protein-L-arginine <=> S-Adenosyl-L-homocysteine + Protein N(omega)-methyl-L-arginine (R11216, EC 2.1.1.319, 2.1.1.320)
- S-Adenosyl-L-methionine + Protein N(omega)-methyl-L-arginine <=> S-Adenosyl-L-homocysteine + Protein N(omega),N(omega)-dimethyl-L-arginine (R11217, EC 2.1.1.319)
- S-Adenosyl-L-methionine + Protein N(omega)-methyl-L-arginine <=> S-Adenosyl-L-homocysteine + Protein N(omega),N(omega)'-dimethyl-L-arginine (R11218, EC 2.1.1.320)

[Comment]
- Generic compound in reaction hierarchy

[Cross-references]
- PubChem: 6828
